Varusai2018 - Dynamic modelling of the mTOR signalling network reveals complex emergent behaviours conferred by DEPTOR (BioModels BIOMD0000000823)

Organism: Homo sapiens
Publication: PMID 29330362
Annotated as: PW:0000180, NCIT:C101595

This is a mathematical describing the effect that DEP domain-containing mTOR-interacting protein (DEPTOR) has on the mammalian target of rapamycin (mTOR) signalling network.
Publication: Dynamic modelling of the mTOR signalling network reveals complex emergent behaviours conferred by DEPTOR. | Varusai TM, Nguyen LK | Scientific reports , 1/ 2018 , Volume 8 , Issue 1 , pages: 643 , PubMed ID: 29330362 | European Bioinformatics Institute, EMBL-EBI, Wellcome Genome Campus, Hinxton, Cambridgeshire, CB10 1SD, UK. | The mechanistic Target of Rapamycin (mTOR) signalling network is an evolutionarily conserved network that controls key cellular processes, including cell growth and metabolism. Consisting of the major kinase complexes mTOR Complex 1 and 2 (mTORC1/2), the mTOR network harbours complex interactions and feedback loops. The DEP domain-containing mTOR-interacting protein (DEPTOR) was recently identified as an endogenous inhibitor of both mTORC1 and 2 through direct interactions, and is in turn degraded by mTORC1/2, adding an extra layer of complexity to the mTOR network. Yet, the dynamic properties of the DEPTOR-mTOR network and the roles of DEPTOR in coordinating mTORC1/2 activation dynamics have not been characterised. Using computational modelling, systems analysis and dynamic simulations we show that DEPTOR confers remarkably rich and complex dynamic behaviours to mTOR signalling, including abrupt, bistable switches, oscillations and co-existing bistable/oscillatory responses. Transitions between these distinct modes of behaviour are enabled by modulating DEPTOR expression alone. We characterise the governing conditions for the observed dynamics by elucidating the network in its vast multi-dimensional parameter space, and develop strategies to identify core network design motifs underlying these dynamics. Our findings provide new systems-level insights into the complexity of mTOR signalling contributed by DEPTOR.

Compartments: compartment (size 1) NCIT:C48694

Species
- IR: initial 50; PR:000009064
- pIR: initial 0; PR:000009064
- IRS: initial 100; NCIT:C28474
- pIRS: initial 0; NCIT:C28474
- iIRS: initial 0; NCIT:C28474
- Akt: initial 100; PR:000029189
- pAkt: initial 0; PR:000029189
- mTORC1: initial 250; NCIT:C96314
- pmTORC1: initial 0; NCIT:C96314
- mTORC2: initial 200; NCIT:C96315
- pmTORC2: initial 0; NCIT:C96315
- imTORC2: initial 0; NCIT:C96315
- mTORC1_DEPTOR: initial 0; NCIT:C96314; NCIT:C101595
- mTORC2_DEPTOR: initial 0; NCIT:C101595; NCIT:C96315
- DEPTOR: initial 350; NCIT:C101595
- pDEPTOR: initial 0; NCIT:C101595

Reactions
1. v1: IR => pIR
   rate = compartment * Henri_Michaelis_Menten__irreversible(IR, Km1, V1)
   GO:0016310
2. v2: pIR => IR
   rate = compartment * Henri_Michaelis_Menten__irreversible(pIR, Km2, V2)
   GO:0016311
3. v3: IRS => pIRS
   modifier: pIR (raises the rate)
   rate = compartment * HMM_Mod(k3c, IRS, pIR, Km3)
   GO:0016310
4. v4: pIRS => IRS
   rate = compartment * Henri_Michaelis_Menten__irreversible(pIRS, Km4, V4)
   GO:0016311
5. v5: Akt => pAkt
   modifiers: pIRS (raises the rate), pmTORC2 (raises the rate)
   rate = compartment * Function_for_v5(k5ca, pIRS, Akt, Km5a, k5cb, pmTORC2, Km5b)
   GO:0016310
6. v6: pAkt => Akt
   rate = compartment * Henri_Michaelis_Menten__irreversible(pAkt, Km6, V6)
   GO:0016311
7. v7: mTORC1 => pmTORC1
   modifier: pAkt (raises the rate)
   rate = compartment * HMM_Mod(k7c, mTORC1, pAkt, Km7)
   GO:0016310
8. v8: pmTORC1 => mTORC1
   rate = compartment * Henri_Michaelis_Menten__irreversible(pmTORC1, Km8, V8)
   GO:0016311
9. v9: mTORC2 => pmTORC2
   modifier: pIR (raises the rate)
   rate = compartment * HMM_Mod(k9c, mTORC2, pIR, Km9)
   GO:0016310
10. v10: pmTORC2 => mTORC2
   rate = compartment * Henri_Michaelis_Menten__irreversible(pmTORC2, Km10, V10)
   GO:0016311
11. v11: DEPTOR => pDEPTOR
   modifiers: pmTORC1 (raises the rate), pmTORC2 (raises the rate)
   rate = compartment * Function_for_v11(k11ca, pmTORC1, DEPTOR, Km11a, pDEPTOR, k11cb, pmTORC2, Km11b)
   GO:0016310
12. v12: pDEPTOR => DEPTOR
   rate = compartment * Henri_Michaelis_Menten__irreversible(pDEPTOR, Km12, V12)
   GO:0016311
13. v13: mTORC1 + DEPTOR <=> mTORC1_DEPTOR
   rate = compartment * (k13f * mTORC1 * DEPTOR - k13r * mTORC1_DEPTOR)
   NCIT:C18469
14. v14: mTORC2 + DEPTOR <=> mTORC2_DEPTOR
   rate = compartment * (k14f * mTORC2 * DEPTOR - k14r * mTORC2_DEPTOR)
   NCIT:C18469
15. v15: IRS => iIRS
   modifier: pmTORC1 (raises the rate)
   rate = compartment * HMM_Mod(k15c, IRS, pmTORC1, Km15)
   NCIT:C16983
16. v16: iIRS => IRS
   rate = compartment * Henri_Michaelis_Menten__irreversible(iIRS, Km16, V16)
   NCIT:C21018
17. v17: (nothing) => DEPTOR
   rate = compartment * Constant_flux__irreversible(ks17)
   NCIT:C80450
18. v18: pDEPTOR => (nothing)
   rate = compartment * kd18 * pDEPTOR
   NCIT:C61559

Functions
- Constant_flux__irreversible(v) = v
- Henri_Michaelis_Menten__irreversible(substrate, Km, V) = V * substrate / (Km + substrate)
- HMM_Mod(V, s, m, Km) = V * s * m / (Km + s)
- Function_for_v11(k11ca, pmTORC1, DEPTOR, Km11a, pDEPTOR, k11cb, pmTORC2, Km11b) = k11ca * pmTORC1 * DEPTOR / (Km11a + pDEPTOR) + k11cb * pmTORC2 * DEPTOR / (Km11b + DEPTOR)
- Function_for_v5(k5ca, pIRS, Akt, Km5a, k5cb, pmTORC2, Km5b) = k5ca * pIRS * Akt / (Km5a + Akt) + k5cb * pmTORC2 * Akt / (Km5b + Akt)

Parameters
V1 = 1; Km1 = 95; V2 = 1; Km2 = 35; k3c = 0.1; Km3 = 50; V4 = 1; Km4 = 50; k5ca = 0.05; Km5a = 7; k5cb = 1.5; Km5b = 4
V6 = 2; Km6 = 34; k7c = 0.1; Km7 = 2; V8 = 6; Km8 = 1; k9c = 0.3; Km9 = 160; V10 = 3; Km10 = 7; k11ca = 0.1; Km11a = 120
k11cb = 0.13; Km11b = 11; V12 = 4; Km12 = 7; k13f = 0.001; k13r = 0.006; k14f = 0.007; k14r = 0.006; k15c = 0.1; Km15 = 50; V16 = 1; Km16 = 50
ks17 = 0; kd18 = 0